Automatic matches of the figure's words to Homo sapiens gene names (unchecked): POR, RIN3

Caption: Expression patterns of genes involved in chlorophyll biosynthesis and chlorophyll degradation pathway. Green arrow indicates the genes participate in chlorophyll biosynthesis pathway. Red arrow indicates the genes participate in chlorophyll degradation pathway. Green color to red color represents relatively low to high gene expression levels. CAO, Chlorophyllide a oxygenase; CHLD, Mg-chelatase subunit D; CHLE, Mg-protoporphyrin IX monomethylester cyclase; CHLG, Chlorophyll/bacteriochlorophyll a synthase; CHLM, Mg-protoporphyrin O-methyltransferase; CLH, Chlorophyllase; DVR, Divinyl chlorophyllide a 8-vinyl-reductase; HEMA, Glutamyl-tRNA reductase; HEMC, Porphobilinogen deaminase; HEMD, Uroporphyrinogen III synthase; HEME, Uroporphyrinogen III decarboxylase; HEMF, Coproporphyrinogen III oxidase; HEMH, Hemolysin; HEMN, Heme oxygenase; HEMY, Protoporphyrinogen/coproporphyrinogen III oxidase; NYC1/NOL, Chlorophyll b reductase; PAO, Pheophorbide a oxygenase; PPH, Pheophytin pheophorbide hydrolase; POR, Protochlorophyllide reductase; RCCR, Red chlorophyll catabolite reductase; SGR, Mg dechelatase
Paper: Comparative transcriptomics and targeted metabolomics reveal mechanisms of leaf greenness retention during tobacco (Nicotiana tabacum L.) air-curing. Pengfei Chang, et al. BMC Plant Biol. 2026;26(NA). PMC13227644, F6
Pathway figure: Expression patterns of genes involved in chlorophyll biosynthesis and chlorophyll degradation pathway
